# CitT regulon

Organism: Bacillus clausii KSM-K16
Source: RegPrecise 3
Regulator type: Transcription factor
Regulation mode: activator
Size: 1 genes in 1 operons
Method: comparative genomics reconstruction; positions are relative to the first gene's start codon

Regulated operons:
Operon citM
  Site: TGGACAAAATAAAAAAAA at -114 (score 4.2)
  citM (ABC0100): Mg(2+) Citrate transporter (TC 2.A.11.1.1)

Biological process: Citrate utilization
Effector: Citrate
Regulator family: CitB
Regulator locus tag: ABC1012, ABC0666
Regulog: CitT - Bacillales
